Sulfate Permease (SulP)
Organism: Homo sapiens
Source: TCDB, family

Members (11):
- SLC26A1, SLC26A10P, SLC26A11, SLC26A2, SLC26A3, SLC26A4, SLC26A5, SLC26A6, SLC26A7, SLC26A8, SLC26A9